Unraveling the Adsorptive/Catalytic Roles of Carbonaceous Materials in Per- and Polyfluoroalkyl Substance (PFAS) Degradation: Current Status and Perspectives
Unraveling the Adsorptive/Catalytic
Roles of Carbonaceous
Materials in Per- and Polyfluoroalkyl Substance (PFAS) Degradation:
Current Status and Perspectives. Justin H. K. Man, et al. Environ Sci Technol. 2025 Oct 01;59(40). PMC12529960, F2

(a) Key pathways of the PFAS degradation via photocatalysis, including the oxidative decarboxylation-hydroxylation-elimination-hydrolysis (DHEH) pathway, and the electron-induced reduction; (b) mechanisms of adsorptive photocatalyst Bi/TNT@AC for GenX degradation; and (c) pathways of the photocatalytic PFOA degradation by TiO2-rGO photocatalyst. Figure b and c reproduced with permission from refs , . Copyright 2022 and 2018 Elsevier Ltd. respectively
